Pyruvate metabolism in Corynebacterium striatum
Subsystem of iCstr1115FB23 (BioModels MODEL2304270002), a genome-scale metabolic model of Corynebacterium striatum. It holds 24 reactions and 29 genes.

1. Fumarase (FUM), EC 4.2.1.2
   Fumarate + H2O <-> L-Malate  (default)
   Genes: I6I72_RS02115 [I6I72_02115]

2. (S)-Malate:(acceptor) oxidoreductase (DMALRED), EC 1.1.5.4
   FAD + L-Malate -> FADH2 + Oxaloacetate + 2 H+  (default)
   Genes: mqo [I6I72_12260]

3. Malate dehydrogenase (MDH), EC 1.1.1.299, 1.1.1.37
   L-Malate + NAD+ <-> H+ + NADH + Oxaloacetate  (default)
   Genes: I6I72_RS10545 [I6I72_10545] or I6I72_RS10845 [I6I72_10845] or I6I72_RS13455 [I6I72_13455]

4. Phosphoenolpyruvate carboxykinase (GTP) (PEPCK_re), EC 4.1.1.32
   GTP + Oxaloacetate -> CO2 + GDP + Phosphoenolpyruvate  (default)
   Genes: I6I72_RS08635 [I6I72_08635]

5. Phosphoenolpyruvate carboxylase (PPC), EC 4.1.1.31
   CO2 + H2O + Phosphoenolpyruvate -> H+ + Oxaloacetate + Phosphate  (default)
   Genes: ppc [I6I72_04245]

6. Pyruvate kinase (PYK), EC 2.7.1.40
   ADP + H+ + Phosphoenolpyruvate -> ATP + Pyruvate  (default)
   Genes: pyk [I6I72_11925]

7. L-lactate dehydrogenase (LDH_L), EC 1.1.1.27
   L-Lactate + NAD+ <-> H+ + NADH + Pyruvate  (default)
   Genes: I6I72_RS08375 [I6I72_08375] or I6I72_RS13455 [I6I72_13455]

8. Pyruvate carboxylase (PC), EC 6.4.1.1
   ATP + Bicarbonate + Pyruvate -> ADP + H+ + Oxaloacetate + Phosphate  (default)
   Genes: I6I72_RS04040 [I6I72_04040]

9. Pyruvate formate lyase (PFL), EC 2.3.1.54
   CoA + Pyruvate -> Acetyl-CoA + Formate  (default)
   Genes: I6I72_RS09940 [I6I72_09940] or pflA [I6I72_09950] or (I6I72_RS09940 [I6I72_09940] and pflA [I6I72_09950])

10. Acetyl-CoA C-acetyltransferase (ACACT1r), EC 2.3.1.9
   2 Acetyl-CoA <-> Acetoacetyl-CoA + CoA  (default)
   Genes: I6I72_RS07995 [I6I72_07995] or I6I72_RS02460 [I6I72_02460] or I6I72_RS03815 [I6I72_03815]

11. Acetyl-CoA carboxylase (ACCOAC), EC 6.4.1.2
   Acetyl-CoA + ATP + Bicarbonate -> ADP + H+ + Malonyl CoA + Phosphate  (default)
   Genes: I6I72_RS04030 [I6I72_04030] or I6I72_RS03790 [I6I72_03790]

12. 2-isopropylmalate synthase (IPPS), EC 2.3.3.13
   3-Methyl-2-oxobutanoate + Acetyl-CoA + H2O -> 3-Carboxy-3-hydroxy-4-methylpentanoate + CoA + H+  (default)
   Genes: leuA [I6I72_06205]

13. Phosphotransacetylase (PTAr), EC 2.3.1.8
   Acetyl-CoA + Phosphate <-> Acetyl phosphate + CoA  (default)
   Genes: pta [I6I72_09050]

14. Acetate kinase (ACKr), EC 2.7.2.1, 2.7.2.15
   Acetate + ATP <-> Acetyl phosphate + ADP  (default)
   Genes: purT [I6I72_09030] or I6I72_RS09055 [I6I72_09055]

15. Acylphosphatase (2) (ACYP_2), EC 3.6.1.7
   Acetyl phosphate + H2O -> Acetate + H+ + Phosphate  (default)
   Genes: I6I72_RS11990 [I6I72_11990]

16. Succinyl-CoA:acetate CoA transferase (SUCOAACTr), EC 2.8.3.18
   Acetate + Succinyl-CoA <-> Acetyl-CoA + Succinate  (default)
   Genes: I6I72_RS09645 [I6I72_09645]

17. Hydroxyacylglutathione hydrolase (GLYOX), EC 3.1.2.6
   H2O + (R)-S-Lactoylglutathione -> Reduced glutathione + H+ + D-Lactate  (default)
   Genes: I6I72_RS06025 [I6I72_06025]

18. Glyoxalase I; Ni-dependent (GLYOX_1), EC 4.4.1.5
   (R)-S-Lactoylglutathione <-> Reduced glutathione + Methylglyoxal  (default)

19. Lactaldehyde dehydrogenase (LCADi), EC 1.2.1.22
   H2O + L-Lactaldehyde + NAD+ -> 2 H+ + L-Lactate + NADH  (default)
   Genes: exaC [I6I72_08920]

20. Alcohol dehydrogenase  reverse rxn  acetaldehyde   ethanol (ALCD2ir), EC 1.1.1.1, 1.1.1.71
   Acetaldehyde + H+ + NADH <-> Ethanol + NAD+  (default)
   Genes: I6I72_RS12725 [I6I72_12725] or I6I72_RS01225 [I6I72_01225] or I6I72_RS02295 [I6I72_02295]

21. Alcohol dehydrogenase (ethanol) (ALCD2x), EC 1.1.1.1, 1.1.1.71
   Ethanol + NAD+ <-> Acetaldehyde + H+ + NADH  (default)
   Genes: I6I72_RS02295 [I6I72_02295]

22. Alcohol dehydrogenase (ethanol, NADP) (ALCD2y), EC 1.1.1.1, 1.1.1.184, 1.1.1.2, 1.1.1.21, 1.1.1.71
   Ethanol + NADP+ <-> Acetaldehyde + H+ + NADPH  (default)
   Genes: I6I72_RS01225 [I6I72_01225]

23. Aldehyde dehydrogenase (acetaldehyde, NAD) (ALDD2x), EC 1.2.1.3, 1.2.1.5
   Acetaldehyde + H2O + NAD+ -> Acetate + 2 H+ + NADH  (default)
   Genes: I6I72_RS07485 [I6I72_07485] or exaC [I6I72_08920]

24. Aldehyde dehydrogenase (acetaldehyde, NADP) (ALDD2y), EC 1.2.1.-, 1.2.1.4, 1.2.1.5
   Acetaldehyde + H2O + NADP+ -> Acetate + 2 H+ + NADPH  (default)
   Genes: I6I72_RS07485 [I6I72_07485] or exaC [I6I72_08920]